lipid IVA palmitoyltransferase
KEGG ortholog K12973
Symbol: pagP, crcA
EC: 2.3.1.251

[Reactions catalysed]
- Palmitoylphosphatidylcholine + Hexa-acyl lipid A in lipopolysaccharide <=> 2-Acyl-sn-glycero-3-phosphocholine + Hepta-acyl lipid A in lipopolysaccharide (R11223)
- Palmitoylphosphatidylcholine + 2,3,2'3'-Tetrakis(3-hydroxytetradecanoyl)-D-glucosaminyl-1,6-beta-D-glucosamine 1,4'-bisphosphate <=> 2-Acyl-sn-glycero-3-phosphocholine + Lipid IVB (R12187)
- Palmitoylphosphatidylcholine + Deacyl-lipid IVA <=> 2-Acyl-sn-glycero-3-phosphocholine + Deacyl-lipid IVB (R12200)
- Palmitoylphosphatidylcholine + Lipid IIA <=> 2-Acyl-sn-glycero-3-phosphocholine + Lipid IIB (R12206)
- Palmitoylphosphatidylcholine + KDO2-lipid A <=> 2-Acyl-sn-glycero-3-phosphocholine + C16-KDO2-lipid A (R12211)

[Pathways]
- Lipopolysaccharide biosynthesis (map00540)
- Cationic antimicrobial peptide (CAMP) resistance (map01503)
- Pertussis (map05133)

[Functional classification]
- KEGG Orthology (KO) > Brite Hierarchies > Protein families: metabolism > Lipopolysaccharide biosynthesis proteins
- Enzymes > 2. Transferases > 2.3  Acyltransferases > 2.3.1  Transferring groups other than aminoacyl groups > 2.3.1.251  lipid IVA palmitoyltransferase
- Lipopolysaccharide biosynthesis proteins > Lipid A

[Genes in model organisms]
- Escherichia coli K-12 MG1655: pagP

[References]
- Bishop RE et al. Transfer of palmitate from phospholipids to lipid A in outer membranes of gram-negative bacteria. EMBO J 19:5071-80 (2000) doi:10.1093/emboj/19.19.5071
